Organism: Escherichia coli K-12 MG1655
Source: RegulonDB 14.5
Regulator type: small RNA
Targets: 6 genes (0 activated, 6 repressed, 0 both)
Sequences: binding site in capitals, flanks in lower case

Regulated transcription units and genes:
- dpiBA: dpiB, sensor histidine kinase DpiB; dpiA, DNA-binding transcriptional dual regulator DpiA
    repressor, site ttaattacatCCGTCAAAGAGgctcgggaca at -32.0 from the first gene; strong evidence (inferred from genetic interaction; site mutation). PMID 19426207
- chiZPQ: chiZ, small regulatory RNA ChiZ; chiP, chitooligosaccharide outer membrane channel; chiQ, lipoprotein ChiQ
    repressor, site gcaatttataCGTCAAAGAGGattaacccat at 84.0 from the first gene; strong evidence (site mutation). PMID 19400782, 34210798
- chbC: chbC, N,N'-diacetylchitobiose-specific PTS enzyme IIC component
    repressor, site ttaaattttcCCGTCAAAGAGTTATTTCATaaatcaatac at -58.5 from the first gene; weak evidence (inferred from expression pattern). PMID 19682266, 24593230

Regulon: ChiX regulon
Encoded by: chiX
Also called: SroB; RybC; MicM; ChiX
